Isopentenyl diphosphate biosynthesis via DXP pathway in Dechloromonas aromatica (strain RCB)

Class: Isoprenoid biosynthesis

Sub-pathway: isopentenyl diphosphate from 1-deoxy-D-xylulose 5-phosphate
Step 1 of 6: 1-deoxy-D-xylulose 5-phosphate reductoisomerase, gene dxr (Daro_1748), UniProt Q47F86, EC 1.1.1.267
  1-deoxy-D-xylulose 5-phosphate + NADPH + H(+) => 2-C-methyl-D-erythritol 4-phosphate + NADP(+) [RHEA:13717]
  Cofactors: Mg(2+), Mn(2+)
  Evidence for the pathway: by sequence model
Step 2 of 6: 2-C-methyl-D-erythritol 4-phosphate cytidylyltransferase, gene ispD (Daro_1973), UniProt Q47EL2, EC 2.7.7.60
  2-C-methyl-D-erythritol 4-phosphate + CTP + H(+) = 4-CDP-2-C-methyl-D-erythritol + diphosphate [RHEA:13429]
  Function: Catalyzes the formation of 4-diphosphocytidyl-2-C-methyl-D-erythritol from CTP and 2-C-methyl-D-erythritol 4-phosphate (MEP).
  Evidence for the pathway: by sequence model
Step 3 of 6: 4-diphosphocytidyl-2-C-methyl-D-erythritol kinase, gene ispE (Daro_3729), UniProt Q479M3, EC 2.7.1.148
  4-CDP-2-C-methyl-D-erythritol + ATP = 4-CDP-2-C-methyl-D-erythritol 2-phosphate + ADP + H(+) [RHEA:18437]
  Evidence for the pathway: by sequence model
Step 4 of 6: 2-C-methyl-D-erythritol 2,4-cyclodiphosphate synthase, gene ispF (Daro_1974), UniProt Q47EL1, EC 4.6.1.12
  4-CDP-2-C-methyl-D-erythritol 2-phosphate = 2-C-methyl-D-erythritol 2,4-cyclic diphosphate + CMP [RHEA:23864]
  Cofactors: a divalent metal cation
  Function: Involved in the biosynthesis of isopentenyl diphosphate (IPP) and dimethylallyl diphosphate (DMAPP), two major building blocks of isoprenoid compounds. Catalyzes the conversion of 4-diphosphocytidyl-2-C-methyl-D-erythritol 2-phosphate (CDP-ME2P) to 2-C-methyl-D-erythritol 2,4-cyclodiphosphate (ME-CPP) with a corresponding release of cytidine 5-monophosphate (CMP).
  Evidence for the pathway: by sequence model
Step 5 of 6: 4-hydroxy-3-methylbut-2-en-1-yl diphosphate synthase (flavodoxin), gene ispG (Daro_2985), UniProt Q47BR6, EC 1.17.7.3
  (2E)-4-hydroxy-3-methylbut-2-enyl diphosphate + oxidized [flavodoxin] + H2O + 2 H(+) = 2-C-methyl-D-erythritol 2,4-cyclic diphosphate + reduced [flavodoxin] [RHEA:43604]
  Cofactors: [4Fe-4S] cluster
  Function: Converts 2C-methyl-D-erythritol 2,4-cyclodiphosphate (ME-2,4cPP) into 1-hydroxy-2-methyl-2-(E)-butenyl 4-diphosphate.
  Evidence for the pathway: by sequence model
Step 6 of 6: 4-hydroxy-3-methylbut-2-enyl diphosphate reductase, gene ispH (Daro_3043), UniProt Q47BK8, EC 1.17.7.4
  isopentenyl diphosphate + 2 oxidized [2Fe-2S]-[ferredoxin] + H2O = (2E)-4-hydroxy-3-methylbut-2-enyl diphosphate + 2 reduced [2Fe-2S]-[ferredoxin] + 2 H(+) [RHEA:24488]
  dimethylallyl diphosphate + 2 oxidized [2Fe-2S]-[ferredoxin] + H2O = (2E)-4-hydroxy-3-methylbut-2-enyl diphosphate + 2 reduced [2Fe-2S]-[ferredoxin] + 2 H(+) [RHEA:24825]
  Cofactors: [4Fe-4S] cluster
  Evidence for the pathway: by sequence model
